Regulator: TIAM1
Type: protein
Organism: Homo sapiens
Identifier: Q13009
Protein name: Rho guanine nucleotide exchange factor TIAM1

Targets:
TIAM1 up-regulates RAC1 (indirect). PMID 20654717
TIAM1 up-regulates RAC1 by binding. PMID 12393875
TIAM1 up-regulates the activity of RAC1 as a guanine nucleotide exchange factor. PMID 32203420